Drug: Naldemedine tosylate (JAN/USAN)
KEGG drug D10478
Also called: Naldemedine tosilate; Symproic (TN)

## Properties
- Formula: C32H34N4O6. C7H8O3S
- Exact mass: 742.2673
- Mol weight: 742.84

## Efficacy
- Anti-emetic, Laxative, Opioid receptor antagonist

## Targets
- OPRM1

## Pathways of the targets
- Neuroactive ligand-receptor interaction (hsa04080)
- Morphine addiction (hsa05032)

## Metabolism
- Enzyme: CYP3A4

## Interactions
- Drug interaction

## Class
- Analgesic
- DG01586  Opioid receptor antagonist
- Gastrointestinal agent
- DG01770  Laxative
- Metabolizing enzyme substrate
- DG01633  CYP3A/CYP3A4 substrate
- DG02913  CYP3A4 substrate

## Classification
- Anatomical Therapeutic Chemical (ATC) classification > A ALIMENTARY TRACT AND METABOLISM > A06 DRUGS FOR CONSTIPATION > A06A DRUGS FOR CONSTIPATION > A06AH Peripheral opioid receptor antagonists > A06AH05 Naldemedine
- USP drug classification > Gastrointestinal Agents > Anti-constipation Agents > Naldemedine
- Therapeutic category of drugs in Japan > 2  Agents affecting individual organs > 23  Digestive organ agents > 235  Purgatives, clysters > 2359  Others
- Drug groups > Analgesic > DG01586  Opioid receptor antagonist > DG01342  Naldemedine
- Drug groups > Gastrointestinal agent > DG01770  Laxative > DG01342  Naldemedine
- Drug groups > Metabolizing enzyme substrate > DG01633  CYP3A/CYP3A4 substrate > DG02913  CYP3A4 substrate > DG01342  Naldemedine
- Drug classes > Gastrointestinal agent > DG01770  Laxative
- Target-based classification of drugs > G Protein-coupled receptors > Rhodopsin family > Opioid > OPRM1
- New drug approvals in the USA [br08319.html] > New molecular entities and new therapeutic biological products
- New drug approvals in Europe [br08329.html] > European public assessment reports (EPAR) authorised medicine
- New drug approvals in Japan [br08318.html] > Drugs with new active ingredients
- New drug approvals in the USA, Europe and Japan [br08328.html] > Approval dates by FDA, EMA and PMDA
- Drug metabolizing enzymes and transporters [br08309.html] > Drug metabolizing enzymes

## Comment
- Treatment of opioid-induced gastrointestinal symptoms
- Therapeutic category: 2359
- ATC code: A06AH05
- Chemical structure group: DG01342
- Product (DG01342): D10478<JP/US>

## Cross-references
- CAS: 1345728-04-2
- PubChem: 172232571
